An enzyme

[Reaction]
(1) DNA (containing 6-O-methylguanine) + protein L-cysteine = DNA (without 6-O-methylguanine) + protein S-methyl-L-cysteine
(2) DNA (containing 4-O-methylthymine) + protein L-cysteine = DNA (without 4-O-methylthymine) + protein S-methyl-L-cysteine

[Reactions in KEGG]
DNA containing 6-O-methylguanine + [Protein]-L-cysteine <=> Protein S-methyl-L-cysteine + DNA containing guanine (R04314)

[Substrates]
DNA containing 6-O-methylguanine; protein L-cysteine; DNA

[Products]
DNA; protein S-methyl-L-cysteine

This enzyme is methylated-DNA---[protein]-cysteine S-methyltransferase.
EC 2.1.1.63
Class: Transferases > Transferring one-carbon groups > Methyltransferases
Systematic name: DNA-6-O-methylguanine/DNA-4-O-methylthymine:[protein]-L-cysteine S-methyltransferase
Also called: ada (gene name); ogt (gene name); MGT1 (gene name); MGMT (gene name)

[Comment]
This protein is involved in the repair of methylated DNA. Unlike EC 3.2.2.20, DNA-3-methyladenine glycosidase I and EC 3.2.2.21, DNA-3-methyladenine glycosidase II, which remove the methylated base leaving an apurinic/apyrimidinic site, this enzyme transfers the methyl group from the methylated DNA to an internal cysteine residue, leaving an intact nucleotide. Since the methyl transfer is irreversible, the enzyme can only catalyse a single turnover.

[Orthologs]
methylated-DNA-[protein]-cysteine S-methyltransferase (adaB, K13531)
methylated-DNA-[protein]-cysteine S-methyltransferase (ogt, MGMT, K00567): human MGMT; budding yeast MGT1; E. coli ogt
AraC family transcriptional regulator, regulatory protein of adaptative response / methylated-DNA-[protein]-cysteine methyltransferase (ada, K10778): E. coli ada

[History]
EC 2.1.1.63 created 1982, modified 1983, modified 1999, modified 2003, modified 2017

[References]
Foote RS et al. Demethylation of O6-methylguanine in a synthetic DNA polymer by an inducible activity in Escherichia coli. Biochem Biophys Res Commun 97:654-9 (1980) PMID:7008792
Olsson M and Lindahl T. Repair of alkylated DNA in Escherichia coli. Methyl group transfer from O6-methylguanine to a protein cysteine residue. J Biol Chem 255:10569-71 (1980) PMID:7000780
McCarthy TV and Lindahl T. Methyl phosphotriesters in alkylated DNA are repaired by the Ada regulatory protein of E. coli. Nucleic Acids Res 13:2683-98 (1985) PMID:2987862
Potter PM et al. Characterisation and nucleotide sequence of ogt, the O6-alkylguanine-DNA-alkyltransferase gene of E. coli. Nucleic Acids Res 15:9177-93 (1987) PMID:2825131
Rebeck GW et al. Characterization of the major DNA repair methyltransferase activity in unadapted  Escherichia coli and identification of a similar activity in Salmonella typhimurium. J Bacteriol 171:4563-8 (1989) PMID:2670886
Koike G et al. Purification, structure, and biochemical properties of human O6-methylguanine-DNA methyltransferase. J Biol Chem 265:14754-62 (1990) PMID:2394694
Sassanfar M et al. Relative efficiencies of the bacterial, yeast, and human DNA methyltransferases for the repair of O6-methylguanine and O4-methylthymine. Suggestive evidence for  O4-methylthymine repair by eukaryotic methyltransferases. J Biol Chem 266:2767-71 (1991) PMID:1993655
Xiao W et al. Primary sequence and biological functions of a Saccharomyces cerevisiae O6-methylguanine/O4-methylthymine DNA repair methyltransferase gene. EMBO J 10:2179-86 (1991) PMID:2065659
